Avenacin A-1 (cpd05822) in ModelSEED biochemistry

formula C55H83NO21, charge 0, mass 1093.0; SMILES CNc1ccccc1C(=O)O[C@H]1C[C@@]2(C)[C@@H](C[C@@]1(C)C=O)[C@@]13O[C@@H]1C[C@@H]1[C@@]4(C)CC[C@H](O[C@@H]5OC[C@H](O[C@@H]6O[C@H](CO)[C@@H](O)[C@H](O)[C@H]6O)[C@H](O)[C@H]5O[C@@H]5O[C@H](CO)[C@@H](O)[C@H](O)[C@H]5O)[C@@](C)(CO)[C@@H]4CC[C@@]1(C)[C@]3(C)C[C@@H]2O; InChIKey SYXUBXTYGFJFEH-PFTGTSLFSA-N

Synonyms: avenacin; oat triterpenoid saponin

KEGG C08926; MetaCyc CPD-10678

Formed in:
- beta-Amyrin => Avenacin A-1 (rxn25939)
- des-acyl avenacin A + N-methylanthraniloyl-beta-D-glucopyranose <=> D-Glucose + Avenacin A-1 (rxn46787)